2-tolidine
Chrysemys picta, Comparative Toxicogenomics Database, MeSH C009501

Interactions in context:
- 2-tolidine inhibits the reaction [[6-fluorotestosterone co-treated with Norgestrel] binds to and results in increased activity of AR protein] (PMID 33049310)
- 2-tolidine binds to and results in increased activity of ESR1 protein (PMID 33049310)
